Vitamin b6 metabolism in Saccharomyces cerevisiae S288C
Subsystem of yeast-GEM, a genome-scale metabolic model of Saccharomyces cerevisiae S288C, version 9.1.1. It holds 12 reactions and 9 genes.

1. 4-hydroxy-L-threonine synthase (r_0069), EC 4.2.3.1
   4-(phosphonooxy)-L-threonine + H2O -> 4-hydroxy-L-threonine + phosphate  (cytoplasm)
   Genes: THR4 [YCR053W]
   Evidence: PMID 8082795

2. pyridoxine oxidase (r_0956), EC 1.4.3.5
   oxygen + pyridoxine -> hydrogen peroxide + pyridoxal  (cytoplasm)
   Genes: PDX3 [YBR035C]

3. pyridoxal oxidase (r_0953), EC 1.4.3.5
   ammonium + 2 H2O + 0.5 oxygen + pyridoxal -> 2 hydrogen peroxide + pyridoxamine  (cytoplasm)
   Genes: PDX3 [YBR035C]

4. pyridoxamine kinase (r_2026)
   ATP + pyridoxamine -> ADP + H+ + pyridoxamine 5'-phosphate  (cytoplasm)
   Genes: BUD17 [YNR027W]

5. pyridoxamine 5'-phosphate oxidase (r_0954), EC 1.4.3.5
   H2O + oxygen + pyridoxamine 5'-phosphate -> ammonium + hydrogen peroxide + pyridoxal 5'-phosphate  (cytoplasm)
   Genes: PDX3 [YBR035C]

6. D-ribose 5-phosphate,D-glyceraldehyde 3-phosphate pyridoxal 5-phosphate-lyase (glutamine-hydrolyzing) (r_4211), EC 4.3.3.6, 3.5.1.2
   glyceraldehyde 3-phosphate + L-glutamine + aldehydo-D-ribose 5-phosphate <-> H+ + 3 H2O + L-glutamate + phosphate + pyridoxal 5'-phosphate  (cytoplasm)
   Genes: SNO3 [YFL060C] or SNO2 [YNL334C]
   Note: added after new annotation (PR #142) | MetaNetX ID curated (PR #220)

7. D-ribulose 5-phosphate,D-glyceraldehyde 3-phosphate pyridoxal 5-phosphate-lyase (r_4212), EC 4.3.3.6, 3.5.1.2
   D-ribulose 5-phosphate + glyceraldehyde 3-phosphate + L-glutamine <-> H+ + 3 H2O + L-glutamate + phosphate + pyridoxal 5'-phosphate  (cytoplasm)
   Genes: SNZ3 [YFL059W] or SNZ2 [YNL333W]
   Note: added after new annotation (PR #142)

8. pyridoxamine phosphatase (r_2027)
   H2O + pyridoxamine 5'-phosphate -> phosphate + pyridoxamine  (cytoplasm)

9. pyridoxal kinase (r_2025)
   ATP + pyridoxal -> ADP + H+ + pyridoxal 5'-phosphate  (cytoplasm)
   Genes: BUD17 [YNR027W]

10. Pyridoxine:NADP+ 4-oxidoreductase (r_4330), EC 1.1.1.65
   NADP(+) + pyridoxine <-> H+ + NADPH + pyridoxal  (cytoplasm)
   Genes: YPR127W
   Note: added after new annotation (PR #142)

11. pyridoxine kinase (r_2029), EC 2.7.1.35
   ATP + pyridoxine -> ADP + H+ + pyridoxine 5'-phosphate  (cytoplasm)
   Genes: BUD16 [YEL029C]

12. pyridoxine 5'-phosphate oxidase (r_0955), EC 1.4.3.5
   oxygen + pyridoxine 5'-phosphate -> hydrogen peroxide + pyridoxal 5'-phosphate  (cytoplasm)
   Genes: PDX3 [YBR035C]
   Note: rxnDirection curated (PR #227)

Genes: THR4, PDX3, BUD17, BUD16, SNO3, SNO2, SNZ3, SNZ2, YPR127W